theobromine biosynthesis II (via xanthine)

Organisms with evidence: not recorded in this copy
Source: MetaCyc

Identifier: PWY-5040
Pathway class: Purine Alkaloid Biosynthesis
Expected taxonomic range: Malvaceae; Rubiaceae; Theaceae
Expected taxonomic range: Malvaceae; Rubiaceae; Theaceae

Steps:
1. S-adenosyl-L-methionine + xanthine => H+ + 3-methylxanthine + S-adenosyl-L-homocysteine (RXN-7602)
   no enzyme is linked to this step in the database
2. S-adenosyl-L-methionine + 3-methylxanthine => H+ + theobromine + S-adenosyl-L-homocysteine (RXN-7603)
   no enzyme is linked to this step in the database
